pyrimidine deoxyribonucleotides de novo biosynthesis IV (MetaCyc pathway)

8 reactions in ModelSEED biochemistry, ordered through shared intermediates.

1. H2O + CTP => Phosphate + H+ + CDP
  CTP phosphohydrolase, rxn00408; EC 3.6.1.15, 3.6.1.5; dG'0 -6.7 +/- 1.5 kcal/mol (dGPredictor)
2. ATP + dCDP <=> ADP + dCTP
  ATP:dCDP phosphotransferase, rxn01673; EC 2.7.4.6; dG'0 -0.3 +/- 1.5 kcal/mol (dGPredictor)
3. 2 H2O + dCTP => PPi + NH3 + dUMP
  dCTP aminohydrolase (dUMP-forming), rxn05059; EC 3.5.4.30
4. 5-10-Methylenetetrahydrofolate + dUMP => dTMP + Dihydrofolate
  5,10-Methylenetetrahydrofolate:dUMP C-methyltransferase, rxn01520; EC 2.1.1.45
5. ATP + dTMP <=> ADP + dTDP
  ATP:dTMP phosphotransferase, rxn01513; EC 2.7.4.12, 2.7.4.13, 2.7.4.9; dG'0 -0.2 +/- 0.0 kcal/mol (openTECR)
6. ATP + dTDP <=> ADP + TTP
  ATP:dTDP phosphotransferase, rxn01512; EC 2.7.4.6; dG'0 -0.3 +/- 1.5 kcal/mol (dGPredictor)
7. H2O + dCDP + Ox-Thioredoxin <=> CDP + Red-Thioredoxin
  CDPREDUCT-RXN.c, rxn19277; EC 1.17.4.1
8. dUMP + METHYLENE-THF-GLU-N <=> dTMP + DIHYDROFOLATE-GLU-N
  unnamed reaction, rxn47426; EC 2.1.1.45

Classes: Pyrimidine Deoxyribonucleotide De Novo Biosynthesis; Pyrimidine Nucleotide De Novo Biosynthesis; 2'-Deoxyribonucleotide Biosynthesis; Pyrimidine Nucleotide Biosynthesis; Nucleoside and Nucleotide Biosynthesis; Metabolic Clusters